# FLRT1
Organism: Homo sapiens
Identifier: Q9NZU1
Protein name: Leucine-rich repeat transmembrane protein FLRT1

Regulation collected from pathway and interaction resources:
1. FLRT1 (Leucine-rich repeat transmembrane protein FLRT1) acts on FLRT1 [CellChatDB; PMID 27091502]
2. UNC5C (Netrin receptor UNC5C) acts on FLRT1 [Cellinker; PMID 32589946]
3. AR (Androgen receptor) regulates transcription of FLRT1 [HTRIdb; PMID 20610535]

Intercellular roles and location: adhesion, cell adhesion, cell surface, cell surface ligand, extracellular, intracellular, ligand, plasma membrane, plasma membrane transmembrane, receptor, secreted, transmembrane